Pathway: coenzyme A biosynthesis
Organism: Nitrobacter winogradskyi (strain ATCC 25391 / DSM 10237 / CIP 104748 / NCIMB 11846 / Nb-255)

Class: Cofactor biosynthesis

Sub-pathway: CoA from (R)-pantothenate
Step 1 of 5: Pantothenate kinase, gene coaA (Nwi_0120), UniProt Q3SWF3, EC 2.7.1.33
  (R)-pantothenate + ATP = (R)-4'-phosphopantothenate + ADP + H(+) [RHEA:16373]
  Location: Cytoplasm
  Evidence for the pathway: by sequence model
Step 4 of 5: Phosphopantetheine adenylyltransferase, gene coaD (Nwi_1799), UniProt Q3SRN1, EC 2.7.7.3
  (R)-4'-phosphopantetheine + ATP + H(+) = 3'-dephospho-CoA + diphosphate [RHEA:19801]
  Cofactors: Mg(2+)
  Location: Cytoplasm
  Evidence for the pathway: by sequence model
Step 5 of 5: Dephospho-CoA kinase, gene coaE (Nwi_0104), UniProt Q3SWG9, EC 2.7.1.24
  3'-dephospho-CoA + ATP = ADP + CoA + H(+) [RHEA:18245]
  Location: Cytoplasm
  Evidence for the pathway: by sequence model
